Role of TK signaling in food odor sensing in the antennal lobe of Drosophila
Tachykinins: Neuropeptides That Are Ancient, Diverse, Widespread and Functionally Pleiotropic. Dick R. Nässel, et al. Front Neurosci. 2019;13:1262. PMC6880623, F9

Role of TK signaling in food odor sensing in the antennal lobe of Drosophila. (A) TK peptides are expressed in local neurons (LN) of the antennal lobe and innervate most glomeruli. Two glomeruli are shown here (DM1 and DM5). Of these DM1 is mediating food odor attraction (Or42b) and DM5 food odor aversion (Or85b). (B) Image of TK immunoreactive LNs (green) in the clusters DC1 and DC2 innervation antennal lobe (AL). (C) Role of TK signaling in the DM5 glomerulus, which relays aversive odor signals from olfactory sensory neurons (OSN) that express odorant receptors Or85b to DM5 projection neurons (PN) which in turn signal to higher order neurons that control food search. In the fed fly the circulating level of insulin-like peptide (DILP) is high, which suppresses expression (transcription) of the TK receptor DTKR. When DTKR signaling is low there is no suppression of Ca2+ channel activity and therefore release of acetylcholine (ACh) is strong when the OSN is activated and as a consequence the DM5 PN relays strong aversive signals and food search is reduced. (D) In the hungry fly the DILP level is low, DTKR expression is high and therefore TK signaling activates DTKR and the OSN releases less ACh resulting in suppressed activation of the aversive DM5 PN and therefore increase food search. (E) A scheme showing the combined signaling from the DM1 and DM2 signaling pathways that increase food search in hungry flies with low circulating insulin. In hungry flies the aversive DM5 odor pathway is inactivated resulting in increased food search (as detailed in ). In the DM1 pathway (food odor attraction) signaling with short neuropeptide F (sNPF) and its receptor sNPFR is increased in hungry flies due to low insulin and increased expression of the sNPFR. This leads to presynaptic potentiation of the ACh signaling and increased activation of DM1 PNs, resulting in increased food search. The panels (A,C–E) were redrawn from figures in and .

Text mining of the figure suggests these Drosophila melanogaster genes: Tk, pn, Or85b, Low, Or42b, sNPF-R
